Relations of Homo sapiens precursor Z(1-) in HumanCyc, through Pathway Commons
These relations were computed from reaction records, so a cited paper may support only one of the underlying steps.

precursor Z(1-) is produced from (8S)-3',8-cyclo-7,8-dihydroguanosine 5'-triphosphate(4-).
precursor Z(1-) is used to produce molybdopterin(3-) [PMID 12571226, 12732628].